Organism: Homo sapiens

Components:
SCNN1A (Epithelial sodium channel subunit alpha, UniProt P37088)
SCNN1B (Epithelial sodium channel subunit beta, UniProt P51168)
SCNN1G (Epithelial sodium channel subunit gamma, UniProt P51170)

Antagonists: amiloride (CHEBI:2639); zinc ion (Zn2+, CHEBI:29105)
Disease: Pseudohypoaldosteronism type I (PHA1) [MONDO:0019161]: a primary form of mineralocorticoid resistance presenting in the newborn with renal salt wasting, failure to thrive and dehydration. Caused by beta subunit loss of function mutation leading to decreased blood pressure.; Liddle syndrome (LIDDS) [MONDO:0008323]: a rare, autosomal dominant form of hypertension characterized by pseudoaldosteronism with hypokalemic alkalosis and severe early-onset hypertension associated with decreased plasmatic levels of potassium, renin and aldosterone. Caused by truncations of or mutation in PY motif of beta or gamma subunits leading to constitutive activation of the renal epithelial sodium channel. The PY motif contains the E3 ligase interaction site that is essential for the ubiquination and degradation of subunits. Constitutive activation of the epithelial sodium channel can also be caused by high dietary salt intake or excessive licorice consumption.; Hypertension [EFO:0000537]: persistently high systemic arterial blood pressure. Based on multiple readings, hypertension is currently defined as when systolic pressure is consistently greater than 140 mm Hg or when diastolic pressure is consistently 90 mm Hg or more. Loss of epithelial sodium channel self-inhibition activity under high sodium conditions leads to salt-sensitive hypertension [MP:0004217]: sustained high blood pressure that is maintained with the amount of salt consumed in the diet; blood pressure may return to normotensive with a low salt diet.; Cystic fibrosis (CF) [MONDO:0009061]: an autosomal recessive disorder characterized by the production of sweat with a high salt content and mucus secretions with an abnormal viscosity due to airway surface liquid (ASL) dehydration. As the mucus traps particles and pathogens a lack of regular mucus clearance in patients can lead to serious lung infections. The disease is chronic and generally progressive, with onset usually occurring during early childhood or, occasionally, at birth (meconium ileus). Virtually any internal organ may be involved but the principle manifestations concern the breathing apparatus (chronic bronchitis), pancreas (pancreatic insufficiency, adolescent diabetes and occasionally pancreatitis) and, more rarely, the intestine (stercoral obstruction) or liver (cirrhosis). The most common form of cystic fibrosis is associated with respiratory symptoms, digestive problems (steatorrhea and/or constipation), elevated sweat electrolytes and staturoponderal growth anomalies. Mortality and morbidity depend on the extent of bronchopulmonary involvement. Male sterility is a constant feature. Late-onset forms, which are usually only mild or monosymptomatic, have also been reported. Characterized by alterations in the CFTR protein (cystic fibrosis transmembrane conductance regulator, P13569). The absence of the CFTR in apical membranes causes epithelial sodium channel (ENaC) hyperactivity, excessive sodium absorption, ASL dehydration and acidification of the extracellular space leading to lung infections. SPLUNC1 negatively regulates ENaC activity and therefore maintains normal ASL homeostasis. Under ASL dehydration and acidic conditions this interaction is abolished.; Bronchiectasis [HP:0002110]: a bronchial disease that is a chronic inflammatory condition of one or more bronchi or bronchioles marked by dilatation and loss of elasticity of the walls resulting from damage to the airway wall leading to the formation of small sacs on the bronchial wall and impairment of cilia mobility in the lung. Inflammation of the bronchial wall increases mucus secretion which serves as a breeding ground for bacteria. Bronchiectasis is caused by repeated respiratory infections, immune deficiency disorders, hereditary disorders (cystic fibrosis or primary ciliary dyskinesia), mechanical factors (inhaled object or a lung tumor) or inhaling toxic substances.
ChEMBL targets: CHEMBL2107836
Evidence: physical interaction evidence used in manual assertion (ECO:0000353); intact:EBI-11422502
References: PMID 24043776, PMID 12136275, PMID 16423824, PMID 15821171, PMID 21775436

Complex: Amiloride-sensitive sodium channel complex, alpha-beta-gamma
Complex Portal accession: CPX-2188
Also called: Epithelial sodium channel complex, alpha-beta-gamma variant; Epithelial Na+ channel complex, alpha-beta-gamma variant; Amiloride-sensitive Na+ channel complex, alpha-beta-gamma variant; Amiloride-sensitive sodium channel, ENaC; ENaC complex, alpha-beta-gamma variant

Inward cation channel with high sodium selectivity but also permeable to lithium. Activated under low extracellular sodium concentrations and self-inhibited by high extracellular sodium concentrations. Activation is dependent on proteolytic cleavage of alpha and gamma subunits, post-translational modifications (such as glycosylation of beta subunit and palmitoylation) and possibly cyclic nucleotides that lift self-inhibition. Regulated by hormones such as aldosterone and vasopressin and inhibited by the diuretic amiloride. Although the channel activity itself is not voltage-gated, ameloride-sensitivity may be voltage-dependent. Channel gating and conductance are comparatively slow. Plays an essential role in electrolyte and blood pressure homeostasis, but also in airway surface liquid (ASL) homeostasis, which is important for proper clearance of mucus and pathogens. Mutations leading to a loss of ASL homeostatis are a trigger for cystic fibrosis. The inward sodium transport may trigger action potentials in neurons by gradually depolarizing membrane potentials. In nephrons may also be activated by shear stress potentially changing the conformation of the bulky extracellular loop or the transmembrane domains and thereby increasing channel opening times. May also play a role in salt and sour taste perception. Found in the apical membrane of many epithelial cell types, especially in the Aldosterone Sensitive Distal Nephron (ASDN), kidney, colon, lung and sweat glands but also in heart, liver, pancreas, skeletal muscle and blood leukocytes. Also expressed in vascular endothelia where their mechanical properties and function differ from epithelial sodium channels (ENaCs) in other tissues: vascular endothelia are ‘leaky’, allowing passive sodium transport through the membrane. Here, ENaCs are activated by increased external sodium concentrations that enhances the sodium influx into the cell. May stabilize F-actin through strengthening of the inter-subunits causing swelling or stiffening of endothelia and which can ultimately lead to hypertension.

Properties: The stoichiometry is uncertain and could be heterotrimeric, heterohexameric, heterononameric with equal ratios for the three subunits or heterotetrameric with alpha-beta-gamma ratio of 2:1:1. The beta and gamma subunits regulate the channel activity and the alpha subunit regulates channel conductance. Transmembrane domain (TM) 1 lines the plasma membrane, TM2 lines the channel.

Gene Ontology: plasma membrane (GO:0005886); sensory perception of salty taste (GO:0050914); sensory perception of sour taste (GO:0050915); sodium ion import across plasma membrane (GO:0098719); cellular response to aldosterone (GO:1904045); cellular sodium ion homeostasis (GO:0006883); regulation of blood pressure (GO:0008217); ligand-gated sodium channel activity (GO:0015280); cyclic nucleotide binding (GO:0030551); sodium ion binding (GO:0031402); lithium ion binding (GO:0031403); sodium channel complex (GO:0034706); cellular response to vasopressin (GO:1904117); zinc ion binding (GO:0008270)